IPT1 (Inositolphosphotransferase 1, P38954), Saccharomyces cerevisiae S288c
============================================================

Lipid metabolism enzyme curated in SwissLipids (SLP:000001852). Curated reactions: 2.

1. 1 Ceramide phosphomannosylinositols + 1 1,2-diacyl-sn-glycero-3-phospho-1D-myo-inositol => 1 Ceramide inositol phosphomannosylinositols + 1 1,2-diacyl-sn-glycerol (RHEA:55605)
2. 1 1,2-diacyl-sn-glycero-3-phospho-1D-myo-inositol + 1 a mannosylinositol-1-phospho-N-(2-hydroxyacyl)-4R-hydroxysphingoid base => 1 1,2-diacyl-sn-glycerol + 1 an inositol phosphomannosylnositol-1-phospho-N-(2-hydroxyacyl)-4R-hydroxysphingoid base (RHEA:55609)